indene
Danio rerio, Comparative Toxicogenomics Database, MeSH C093581

Indene results in increased expression of mRNA:
- gstp1.2 (PMID 27750016)

Effects on cell and tissue processes:
- indene results in decreased DNA modification, in Tissues (PMID 27750016)
- [indene results in decreased DNA modification] which results in decreased abundance of 8-Hydroxy-2'-Deoxyguanosine, in Tissues (PMID 27750016)
- indene results in increased lipid oxidation, in Tissues (PMID 27750016)
- [indene results in increased lipid oxidation] which results in increased abundance of Malondialdehyde, in Tissues (PMID 27750016)
